Organism: Homo sapiens

Ligands in cell-cell communication lists:
HAVCR1 (Hepatitis A virus cellular receptor 1): listed by Cellinker (via LIANA), ConnectomeDB2025, LIANA consensus, NicheNet v2, connectomeDB2020; plasma membrane ligand; inferred from the human pair; PMID 20566714
FLT1 (Vascular endothelial growth factor receptor 1): listed by Cellinker (via LIANA)
LRRC52 (Leucine-rich repeat-containing protein 52): listed by NicheNet v2
TIM-1: listed by LRdb; PMID 20566714

Receptor: CD300LB
Protein name: CMRF35-like molecule 7